Organism: Homo sapiens
Source: DIANA-TarBase

Experimentally supported targets (5):
CPNE1 HLA-DMB LATS1 MKNK2 UBAP2L

microRNA: hsa-miR-4488
